MNXR177209: RXN-8383.c

Reaction: demethylsuberosin (MNXM104295) + H(+) (MNXM1) + O2 (MNXM735438) + NADPH (MNXM738702) = NADP(+) (MNXM5) + (7S)-marmesin (MNXM735083) + H2O (WATER)
Mass and charge balanced.
Compounds:
- demethylsuberosin (MNXM104295; chebi:69042), C14H14O3, charge 0, SMILES CC(C)=CCC1=C(O)C=C2OC(=O)C=CC2=C1
- H(+) (MNXM1; mnx:PROTON), H, charge 1, SMILES [H+]
- O2 (MNXM735438; chebi:15379), O2, charge 0, SMILES O=O
- NADPH (MNXM738702; chebi:57783), C21H26N7O17P3, charge -4, SMILES NC(=O)C1=CN([C@@H]2O[C@H](COP(=O)([O-])OP(=O)([O-])OC[C@H]3O[C@@H](N4C=NC5=C4N=CN=C5N)[C@H](OP(=O)([O-])[O-])[C@@H]3O)[C@@H](O)[C@H]2O)C=CC1
- NADP(+) (MNXM5; chebi:58349), C21H25N7O17P3, charge -3, SMILES NC(=O)C1=CC=C[N+]([C@@H]2O[C@H](COP(=O)([O-])OP(=O)([O-])OC[C@H]3O[C@@H](N4C=NC5=C4N=CN=C5N)[C@H](OP(=O)([O-])[O-])[C@@H]3O)[C@@H](O)[C@H]2O)=C1
- (7S)-marmesin (MNXM735083; chebi:6695), C14H14O4, charge 0, SMILES CC(C)(O)[C@@H]1CC2=CC3=C(C=C2O1)OC(=O)C=C3
- H2O (WATER; mnx:WATER), H2O, charge 0, SMILES [H]O[H]

The same reaction in each source database:
- ModelSEED rxn24877 (RXN-8383.c): NADPH + O2 + H+ + Demethylsuberosin = H2O + NADP + Marmesin
- ModelSEED rxn24878 (RXN-8383.r): NADPH + O2 + H+ + Demethylsuberosin = H2O + NADP + Marmesin
